hydrocortisone acetate
Mus musculus, Comparative Toxicogenomics Database, MeSH C021650

Interactions in context:
- ATP7A mutant form results in increased susceptibility to hydrocortisone acetate (PMID 2346371)
